LPS/TLR4 signaling pathway serves a role in progression of liver disease
Gut‑liver axis in liver disease: From basic science to clinical treatment (Review). Jianpeng Wang, et al. Mol Med Rep. 2025 Jan;31(1). PMC11541166, F3

LPS/TLR4 signaling pathway serves a role in progression of liver disease. LPS from the gut binds with TLR4 on hepatocytes and the HSC surface, which activates downstream signaling pathways including the MyD88-dependent and -independent signaling pathway and promotes synthesis and secretion of pro-inflammatory cytokines and type I interferons. TLR4, toll-like receptor 4; LPS, lipopolysaccharide; HSC, hepatic stellate cell; LBP, lipopolysaccharide-binding protein

Candidate Homo sapiens genes, from OCR of the figure and alias matching: IRF6, TLR4, FUT1, HLA-DQA2, ASPRV1, TLR1, TLR2, TLR3, TLR5, TLR6, TLR7, TLR8, TLR9, TLR10, ANGPT1, ANGPT2, ANGPT4, AREG, BDNF, CSF1, EFNA1, EFNA2, EFNA3, EFNA4, EFNA5, EGF, EREG, FGF1, FGF10, FGF16, FGF17, FGF18, FGF19, FGF2, FGF20, FGF21, FGF22, FGF23, FGF3, FGF4, FGF5, FGF6, FGF7, FGF8, FGF9, FLT3LG, HGF, IGF1, IGF2, INS, KITLG, NGF, NTF3, NTF4, PDGFA, PDGFB, PDGFC, PDGFD, PGF, TGFA, VEGFA, VEGFB, VEGFC, VEGFD, CXCL10, CXCL11, CXCL12, CXCL13, CXCL14, CXCL9, PF4, CXCL1, CXCL2, CXCL3, CXCL5, CXCL6, CXCL8, PPBP, IL6, CASP1, CASP2, CASP4, CASP5, CASP6, CASP8, CASP9, CASP10, CASP12, CASP14, CASP3, CASP7
